# HrcA regulon

Organism: Bacillus clausii KSM-K16
Source: RegPrecise 3
Regulator type: Transcription factor
Regulation mode: repressor
Size: 6 genes in 3 operons
Method: comparative genomics reconstruction; positions are relative to the first gene's start codon

Regulated operons:
Operon htpG
  Site: TTAGCACTCTAAACAAACGAGTGCTAA at -63 (score 7.5)
  htpG (ABC0970): Heat shock chaperone protein 90
Operon hrcA-grpE-dnaK
  Site: TTAGCACTCGTTGCATTTGAGTGCTAA at -41 (score 7.5)
  hrcA (ABC1657): Heat-inducible transcription repressor HrcA
  grpE (ABC1658): Heat shock protein GrpE
  dnaK (ABC1659): Chaperone protein DnaK
Operon groES-groEL
  Site: TTAGCACTCATCGAATCCGAGTGCTAA at -63 (score 7.3)
  groES (ABC0881): Co-chaperonin GroES (HSP10 family)
  groEL (ABC0882): Chaperonin GroEL (HSP60 family)

Biological process: Heat shock response
Effector: Heat shock
Regulator family: HrcA
Regulator locus tag: ABC1657
Regulog: HrcA - Bacillales
